KLF7-IT1 (Homo sapiens): relations recorded in Comparative Toxicogenomics Database

KLF7-IT1 is affected by aristolochic acid A [PMID 33212167].